Reaction: 2 N-acetyl-D-glucosamine (MNXM1105935) = H2O (WATER)
Not balanced or not checked.

The same reaction in each source database:
- ModelSEED: H2O = 2 N-Acetyl-D-glucosamine

Names: beta-N-acetylhexosaminidase
EC numbers: 3.2.1.52 (beta-N-acetylhexosaminidase)
Source identifiers: ModelSEED rxn07061
MetaNetX MNXR135475
